Reaction: UDP-D-glucuronate:cyanidin-3-O-beta-glucoside 2-O-beta-glucuronosyltransferase
KEGG reaction R09635

Equation
UDP-glucuronate + Cyanidin 3-O-glucoside <=> UDP + Cyanidin 3-O-(2-O-beta-D-glucuronosyl)-beta-D-glucoside

Compounds
UDP (C00015, C9H14N2O12P2)
UDP-glucuronate (C00167, C15H22N2O18P2)
Cyanidin 3-O-glucoside (C08604, C21H21O11)
Cyanidin 3-O-(2-O-beta-D-glucuronosyl)-beta-D-glucoside (C19762)

Substrate-product pairs
UDP / UDP-glucuronate (RC00005)
Cyanidin 3-O-glucoside / Cyanidin 3-O-(2-O-beta-D-glucuronosyl)-beta-D-glucoside (RC00049)

Pathways
Anthocyanin biosynthesis (map00942)

Enzymes
cyanidin-3-O-glucoside 2''-O-glucuronosyltransferase (EC 2.4.1.254)

Orthologs
cyanidin-3-O-glucoside 2''-O-glucuronosyltransferase (UGAT, K12937)

Cross-references
RHEA: 28261
